A pathway curated in 9 organisms.

Members:
- 3'-phosphoadenosine 5'-phosphate phosphatase (EC 3.1.3.7, 3.1.3.11, 3.1.3.25), 4 proteins: adenosine 3',5'-bisphosphate + H2O = AMP + phosphate; beta-D-fructose 1,6-bisphosphate + H2O = beta-D-fructose 6-phosphate + phosphate; a myo-inositol phosphate + H2O = myo-inositol + phosphate
- Bifunctional 3'-phosphoadenosine 5'-phosphosulfate synthase 1 (EC 2.7.7.4, 2.7.1.25), 3 proteins: sulfate + ATP + H(+) = adenosine 5'-phosphosulfate + diphosphate; adenosine 5'-phosphosulfate + ATP = 3'-phosphoadenylyl sulfate + ADP + H(+)
- Bifunctional 3'-phosphoadenosine 5'-phosphosulfate synthase 2 (EC 2.7.7.4, 2.7.1.25), 2 proteins: sulfate + ATP + H(+) = adenosine 5'-phosphosulfate + diphosphate; adenosine 5'-phosphosulfate + ATP = 3'-phosphoadenylyl sulfate + ADP + H(+)
- Bifunctional 3'-phosphoadenosine 5'-phosphosulfate synthase pps-1 (EC 2.7.7.4, 2.7.1.25), 1 protein: sulfate + ATP + H(+) = adenosine 5'-phosphosulfate + diphosphate; adenosine 5'-phosphosulfate + ATP = 3'-phosphoadenylyl sulfate + ADP + H(+)
- Bifunctional 3'-phosphoadenosine 5'-phosphosulfate synthase (EC 2.7.7.4, 2.7.1.25), 1 protein: sulfate + ATP + H(+) = adenosine 5'-phosphosulfate + diphosphate; adenosine 5'-phosphosulfate + ATP = 3'-phosphoadenylyl sulfate + ADP + H(+)

Pathway: sulfate assimilation (sulfur metabolism).
